Organism: Paracidovorax citrulli (strain AAC00-1) (Acidovorax citrulli)

Sub-pathway: CO(2) and NH(3) from urea (urease route)
Step 1 of 1: Urease subunit gamma, gene ureA (Aave_3526), UniProt A1TSZ3, EC 3.5.1.5
  urea + 2 H2O + H(+) = hydrogencarbonate + 2 NH4(+) [RHEA:20557]
  Location: Cytoplasm
  Evidence for the pathway: by sequence model
Step 1 of 1: Urease subunit beta, gene ureB (Aave_3528), UniProt A1TSZ5, EC 3.5.1.5
  urea + 2 H2O + H(+) = hydrogencarbonate + 2 NH4(+) [RHEA:20557]
  Location: Cytoplasm
  Evidence for the pathway: by sequence model
Step 1 of 1: Urease subunit alpha, gene ureC (Aave_3529), UniProt A1TSZ6, EC 3.5.1.5
  urea + 2 H2O + H(+) = hydrogencarbonate + 2 NH4(+) [RHEA:20557]
  Cofactors: Ni cation
  Location: Cytoplasm
  Evidence for the pathway: by sequence model

Pathway: urea degradation (nitrogen metabolism) in Paracidovorax citrulli (strain AAC00-1) (Acidovorax citrulli).
